MNXR157450: FFSD 2

Reaction: D-glucose 6-phosphate (MNXM1364111) + Beta-D-fructose (MNXM729618) = sucrose 6(F)-phosphate (MNXM725918) + H2O (WATER)
Not balanced or not checked.
Compounds:
- D-glucose 6-phosphate (MNXM1364111; chebi:61548), C6H11O9P, charge -2, SMILES O=P([O-])([O-])OC[C@H]1OC(O)[C@H](O)[C@@H](O)[C@@H]1O
- Beta-D-fructose (MNXM729618; biggM:fru_B)
- sucrose 6(F)-phosphate (MNXM725918; chebi:57723), C12H21O14P, charge -2, SMILES O=P([O-])([O-])OC[C@H]1O[C@@](CO)(O[C@H]2O[C@H](CO)[C@@H](O)[C@H](O)[C@H]2O)[C@@H](O)[C@@H]1O
- H2O (WATER; mnx:WATER), H2O, charge 0, SMILES [H]O[H]

The same reaction in each source database:
- BiGG FFSD_2 (FFSD 2): D-Glucose 6-phosphate + Beta-D-fructose = H2O H2O + Sucrose 6-phosphate
